NOTCH2 (notch 2)
Signalling relations curated in SPIKE. Organism: Homo sapiens.

Member of: NOTCH (family)
Upstream: MIR34A inhibits (-) NOTCH2. Luciferase activity assay [Li 2009, PMID 19773441]
Upstream: LFNG inhibits (-) NOTCH2 by glycosylation [Shimizu 2001, PMID 11346656]
Upstream: MFNG inhibits (-) NOTCH2 by glycosylation [Shimizu 2001, PMID 11346656]
Upstream: GSK3B inhibits (-) NOTCH2 by phosphorylation [Espinosa 2003, PMID 12794074]
Interacts with: JAG1 [PMID 10958687]; JAG2 (IP) [PMID 10958687, 16713569]; GSK3B [PMID 12794074]; MAML2 [PMID 12370315]; HNF4A [PMID 15226394]; PSEN2 [PMID 11518718]; PSEN1 [PMID 11518718]; CNTN1 [PMID 14567914]; RBPJ [PMID 11518718]; SMAD1 (Y2H) [PMID 15231748]; MEF2C [PMID 10082551]; MAML3 [PMID 12370315]; MAML1 [PMID 11101851]; DLL1 [PMID 10958687]